Chorismate biosynthesis in Caldicellulosiruptor saccharolyticus (strain ATCC 43494 / DSM 8903 / Tp8T 6331)

Class: Metabolic intermediate biosynthesis

Sub-pathway: chorismate from D-erythrose 4-phosphate and phosphoenolpyruvate
Step 3 of 7: 3-dehydroquinate dehydratase, gene aroQ (Csac_2238), UniProt A4XLN1, EC 4.2.1.10
  3-dehydroquinate = 3-dehydroshikimate + H2O [RHEA:21096]
  Function: Catalyzes a trans-dehydration via an enolate intermediate.
  Evidence for the pathway: by sequence model
Step 4 of 7: Shikimate dehydrogenase (NADP(+)), gene aroE (Csac_1055), UniProt A4XID4, EC 1.1.1.25
  shikimate + NADP(+) = 3-dehydroshikimate + NADPH + H(+) [RHEA:17737]
  Evidence for the pathway: by sequence model
Step 5 of 7: Shikimate kinase, gene aroK (Csac_2240), UniProt A4XLN3, EC 2.7.1.71
  shikimate + ATP = 3-phosphoshikimate + ADP + H(+) [RHEA:13121]
  Cofactors: Mg(2+)
  Location: Cytoplasm
  Function: Catalyzes the specific phosphorylation of the 3-hydroxyl group of shikimic acid using ATP as a cosubstrate.
  Evidence for the pathway: by sequence model
Step 6 of 7: 3-phosphoshikimate 1-carboxyvinyltransferase, gene aroA (Csac_2700), UniProt A4XMY4, EC 2.5.1.19
  3-phosphoshikimate + phosphoenolpyruvate => 5-O-(1-carboxyvinyl)-3-phosphoshikimate + phosphate [RHEA:21256]
  Location: Cytoplasm
  Function: Catalyzes the transfer of the enolpyruvyl moiety of phosphoenolpyruvate (PEP) to the 5-hydroxyl of shikimate-3-phosphate (S3P) to produce enolpyruvyl shikimate-3-phosphate and inorganic phosphate.
  Evidence for the pathway: by sequence model
Step 7 of 7: Chorismate synthase, gene aroC (Csac_1844), UniProt A4XKJ4, EC 4.2.3.5
  5-O-(1-carboxyvinyl)-3-phosphoshikimate = chorismate + phosphate [RHEA:21020]
  Cofactors: FMNH2
  Evidence for the pathway: by sequence model
